U4/U6.U5 snRNP complex
Type: complex
Organism: Homo sapiens
Identifier: SIGNOR-C478
Members: SNRNP27, LSM3, PRPF6, PRPF8, LSM8, DDX23, SNRPE, PRPF4, SNU13, PRPF3, SNRPA, LSM6, SNRPF, LSM7, LSM5, SNRPB, RBM42, USP39, SNRPD1, LSM2, EFTUD2, SART1, SNRPD2, SNRNP200, SNRPD3, SNRPG, LSM4, PRPF31, SNRNP40, TXNL4A

Targets:
1. U4/U6.U5 snRNP complex (complex) up-regulates RNA_splicing (phenotype) (indirect). PMID 30765414